MNXR171897: reaction in the MetaNetX namespace

Reaction: an N-terminal L-alpha-aminoacyl-[protein] + 3 S-adenosyl-L-methionine = an N-terminal trimethyl-L-alpha-aminoacyl-[protein] + 3 S-adenosyl-L-homocysteine
Not balanced or not checked.
Compounds:
- an N-terminal L-alpha-aminoacyl-[protein] (MNXM1090181; rheaG:10636)
- S-adenosyl-L-methionine (MNXM1363767; chebi:59789), C15H23N6O5S, charge 1, SMILES C[S+](CC[C@H]([NH3+])C(=O)[O-])C[C@H]1O[C@@H](N2C=NC3=C2N=CN=C3N)[C@H](O)[C@@H]1O
- an N-terminal trimethyl-L-alpha-aminoacyl-[protein] (MNXM1091219; rheaG:16230)
- S-adenosyl-L-homocysteine (MNXM1102167; chebi:57856), C14H20N6O5S, charge 0, SMILES NC1=NC=NC2=C1N=CN2[C@@H]1O[C@H](CSCC[C@H]([NH3+])C(=O)[O-])[C@@H](O)[C@H]1O

The same reaction in each source database:
- Rhea 62916: an N-terminal L-alpha-aminoacyl-[protein] + 3 S-adenosyl-L-methionine = an N-terminal trimethyl-L-alpha-aminoacyl-[protein] + 3 S-adenosyl-L-homocysteine + 3 H(+)
